2-C-methyl-D-erythritol 2,4-cyclodiphosphate synthase (gene ISPF, UniProt P62368, HMDBP12255); also called MECDP-synthase, MECPS

Organism: Plasmodium falciparum 3D7
EC: 4.6.1.12
Specific function: Converts 4-diphosphocytidyl-2C-methyl-D-erythritol 2-phosphate into 2C-methyl-D-erythritol 2,4-cyclodiphosphate and CMP.
Domains: YgbB (PF02542)

Associated metabolites:
2-C-Methyl-D-erythritol

Pathways:
Biosynthesis of secondary metabolites (map01110); isopentenyl diphosphate biosynthesis via DXP pathway; Terpenoid backbone biosynthesis (map00900)

Gene Ontology:
Biological process: terpenoid biosynthetic process; isopentenyl diphosphate biosynthetic process, methylerythritol 4-phosphate pathway
Cellular component: apicoplast
Molecular function: metal ion binding; 2-C-methyl-D-erythritol 2,4-cyclodiphosphate synthase activity

References:
PMID 12368864, PMID 9804551, PMID 24410837